Equation: 4-nitrophenyl phosphate + H2O = 4-nitrophenol + phosphate + H(+)
Left side:
- 4-nitrophenyl phosphate [4-nitrophenyl phosphate(2−)]: CHEBI:61146; formula C6H4NO6P, charge -2; SMILES O=[N+]([O-])c1ccc(OP(=O)([O-])[O-])cc1
- H2O [water]: CHEBI:15377; formula H2O, charge 0; SMILES O
Right side:
- 4-nitrophenol [4-nitrophenolate]: CHEBI:57917; formula C6H4NO3, charge -1; SMILES O=[N+]([O-])c1ccc([O-])cc1
- phosphate [hydrogenphosphate]: CHEBI:43474; formula HO4P, charge -2; SMILES O=P([O-])([O-])O
- H(+) [hydron]: CHEBI:15378; formula H, charge 1; SMILES [H+]
Reaction SMILES (left to right): O=[N+]([O-])C1=CC=C(OP(=O)([O-])[O-])C=C1.[H]O[H]>>O=[N+]([O-])C1=CC=C([O-])C=C1.O=P([O-])([O-])O.[H+]
Status: approved, chemically balanced.

Literature: PMID:4357666, PMID:4554643

Enzyme classification: EC 3.1.3.41, 4-nitrophenylphosphatase
Cross-references: EcoCyc 4-NITROPHENYLPHOSPHATASE-RXN; MetaCyc 4-NITROPHENYLPHOSPHATASE-RXN; KEGG R03024
Rhea entry RHEA:21664.
